Organism: Escherichia coli
Category: Metabolite Pathway / Metabolic

Summary
Methylglyoxal, also known as pyruvaldehyde, is a cytotoxic compound derived from pyruvic acid. In E. coli, there are at least eight pathways that are responsible for the detoxification of methylglyoxal. The first reaction in this pathway is the reversible reduction of pyruvaldehyde to hydroxyacetone, along with the cofactor NADPH, catalyzed by an uncharacterized protein encoded by the yghZ gene, now known to be L-glyceraldehyde 3-phosphate reductase. Following this, hydroxyacetone is oxidized into (S)-propane-1,2-diol by the glycerol dehydrogenase enzyme, using NAD as a cofactor. Finally, (S)-propane-1,2-diol is transported into the periplasmic space.

Proteins
Uncharacterized protein yghZ (gpr, Q46851); Glycerol dehydrogenase (gldA, P0A9S5)

Metabolites
(S)-Propane-1,2-diol; Hydrogen Ion; Hydroxyacetone; NAD; NADH; NADP; NADPH; Pyruvaldehyde

Steps
1. Pyruvaldehyde + Hydrogen Ion + NADPH <=> NADP + Hydroxyacetone; catalysed by Uncharacterized protein yghZ (gpr); EC 1.1.1.-
2. NADH + Hydrogen Ion + Hydroxyacetone <=> NAD + (S)-Propane-1,2-diol; catalysed by L-1,2-propanediol dehydrogenase / glycerol dehydrogenase (gldA); EC 1.1.1.6
3. Transport: (S)-Propane-1,2-diol [Cytosol] => (S)-Propane-1,2-diol [Periplasmic Space]

References
PMID 12583903, PMID 12123834, PMID 12604212, PMID 10597025, PMID 3920199, PMID 16077126, PMID 9095467, PMID 10510318, PMID 6183251, PMID 1537826, PMID 16919, PMID 16804176, PMID 2644239, PMID 9278503, PMID 16738553, PMID 8132480, PMID 8265357

Pathway: Methylglyoxal Degradation III (SMP0002091, PW002079)